EC 1.8.2.4: dimethyl sulfide:cytochrome c2 reductase

Reaction catalysed:
- 2 Fe(III)-[cytochrome c2] + dimethyl sulfide + H2O = 2 Fe(II)-[cytochrome c2] + dimethyl sulfoxide + 2 H(+)
Comments:
- The enzyme from Rhodovulum sulfidophilum binds molybdopterin guanine dinucleotide, heme b and [4Fe-4S] clusters.
Class: Oxidoreductases (EC 1.-.-.-) > Acting on a sulfur group of donors (EC 1.8.-.-) > With a cytochrome as acceptor (EC 1.8.2.-)
Rhea reactions: 2 Fe(III)-[cytochrome c2] + dimethyl sulfide + H2O = 2 Fe(II)-[cytochrome c2] + dimethyl sulfoxide + 2 H(+) (RHEA:30227)
Cofactors recorded on its proteins: [4Fe-4S] cluster (1), Mo-bis(molybdopterin guanine dinucleotide) (1)

Swiss-Prot proteins (1 in 1 organisms):
- Rhodovulum sulfidophilum (Rhodobacter sulfidophilus): ddhA (Q8GPG4)
